Organism: Homo sapiens
Location: Secreted; extracellular space; extracellular matrix
General function: Involved in calcium ion binding
Specific function: Its binding to fibronectin and some other ligands is calcium dependent
Domains: EGF_CA (PF07645), ANATO (PF01821)

Associated metabolites:
Calcium

Gene Ontology:
Component: extracellular region
Function: cation binding; calcium ion binding; binding; metal ion binding; ion binding

References:
PMID 19159218, PMID 16641997, PMID 18318008, PMID 7806230, PMID 8737292

Protein: Fibulin-2 (gene FBLN2, UniProt P98095, HMDBP07678, locus 3p25.1); also called FIBL-2